The 4 TMS Uncharacterized Bacterial Protein-20 (UBP20) Family (TC 9.B.284)
============================================================

Transporter Classification Database family. Class 9: Incompletely Characterized Transport Systems; subclass 9.B: Putative transport proteins.

The 4 TMS Uncharacterized Bacterial Protein-20 (UBP20) Family

The proteins of this family were identified while characterizing the Heliorhodopsin Family (TC#3.E.3). When 9.B.284.1.1 was TC BLASTed, striking similarities with the two 7 TMS protein with TC# 3.E.3.1.1 and 2 as can be seen by running a TC BLAST run with this protein. For example, TC BLASTing 9.B.284.1.1 gave hits with 3.E.3.1.1 and 3.E.3.1.2 with residues 53 - 145 aligning with residues 63 - 153 of the two similar Heliorhodopsins. However, homology could not be established using our traditional procedures. Therefore, we have put these 4 TMS proteins into the current family (9.B.284).